A compound

Properties:
- Formula: C18H20N2O6
- Exact mass: 360.1321
- Mol weight: 360.36

This compound is Nitrendipine.
KEGG compound C07713

Comment:
- Same as: D00629

Cross-references:
- CAS: 39562-70-4
- PubChem: 9915
- ChEBI: 7582
- NIKKAJI: J16.451H
